Organism: Fusobacterium nucleatum subsp. nucleatum (strain ATCC 25586 / DSM 15643 / BCRC 10681 / CIP 101130 / JCM 8532 / KCTC 2640 / LMG 13131 / VPI 4355)

Sub-pathway: 5-aminolevulinate from L-glutamyl-tRNA(Glu)
Step 1 of 2: Glutamyl-tRNA reductase, gene hemA (FN0646), UniProt Q8R687, EC 1.2.1.70
  (S)-4-amino-5-oxopentanoate + tRNA(Glu) + NADP(+) = L-glutamyl-tRNA(Glu) + NADPH + H(+) [RHEA:12344]
  Function: Catalyzes the NADPH-dependent reduction of glutamyl-tRNA(Glu) to glutamate 1-semialdehyde (GSA).
  Evidence for the pathway: by sequence model
Step 2 of 2: Glutamate-1-semialdehyde 2,1-aminomutase, gene hemL (FN0540), UniProt Q8RFY7, EC 5.4.3.8
  (S)-4-amino-5-oxopentanoate = 5-aminolevulinate [RHEA:14265]
  Cofactors: pyridoxal 5'-phosphate
  Location: Cytoplasm
  Evidence for the pathway: by sequence model

Sub-pathway: coproporphyrinogen-III from 5-aminolevulinate
Step 2 of 4: Porphobilinogen deaminase, gene hemC (FN0645), UniProt Q8RFP5, EC 2.5.1.61
  4 porphobilinogen + H2O = hydroxymethylbilane + 4 NH4(+) [RHEA:13185]
  Cofactors: dipyrromethane
  Function: Tetrapolymerization of the monopyrrole PBG into the hydroxymethylbilane pre-uroporphyrinogen in several discrete steps.
  Evidence for the pathway: by sequence model

Pathway: protoporphyrin-IX biosynthesis (porphyrin-containing compound metabolism) in Fusobacterium nucleatum subsp. nucleatum (strain ATCC 25586 / DSM 15643 / BCRC 10681 / CIP 101130 / JCM 8532 / KCTC 2640 / LMG 13131 / VPI 4355).
